GAL: pathway-derived functional interactions
Reactome functional interaction network. Organism: Homo sapiens.

- GAL is functionally linked, without direction, to [same complex, shared input] GALR1, GALR2, GALR3, GNAI1, GNAI2, GNAI3, GNAT3, GNB1, GNG2.
- GAL is inhibited by (-) [inhibition] GPSM1, GPSM3.